Organism: Enterobacter sp. 638
Source: RegPrecise 3
Regulator type: Transcription factor
Regulation mode: repressor
Size: 2 genes in 1 operons
Method: comparative genomics reconstruction; positions are relative to the first gene's start codon

Regulated operons:
- treB-treC. Site: TTTCGGGAACGTTCCCATTT at -87 (score 7.1). Genes: treB (Ent638_0439): PTS system, trehalose-specific IIB component (EC 2.7.1.69) / PTS system, trehalose-specific IIC component (EC 2.7.1.69); treC (Ent638_0438): Trehalose-6-phosphate hydrolase (EC 3.2.1.93).

Regulon: TreR regulon
Biological process: Trehalose utilization
Effector: Trehalose-6-phosphate
Regulator family: LacI
Regulator locus tag: Ent638_0440
Regulog: TreR - Enterobacteriales
